SynGO synapse annotation of Wnt7a
Organism: Mus musculus
Type: Gene Ontology causal activity model
Rationale: Fig.1: "Wnt7a specifically stimulates the formation and function of excitatory synapses" Fig.2: "Wnt7a acts through Dvl1 to regulate spine morphogenesis" Fig.3: "Wnt mutant mice exhibit defects in dendritic spine morphogenesis and excitatory synaptic function in the hippocampus" [Fig.6: "Wnt7a induces CaMKII phosphorylation and promotes CaMKII activity at spines."]. Experimental description: - "Hippocampal slices were prepared as described (1) from postnatal day (P)8 wild-type or Wnt7a; Dvl1 mutant mice" - "Primary hippocampal cultures were prepared from embryonic day 18 Sprague-Dawley rat e..." - "Medium-density cultures (100 cells per mm2) were treated with purified recombinant Wnt7a (50-100 ng/mL was used) (R&D Systems)." --> This is a human protein.

Annotated activities:
1. activity of Wnt7a [cell-based assay, confocal microscopy, knockout, microscopy, over expression analysis, patch-clamp recording: PMID 21670302]
   part of: regulation of postsynapse organization (occurs in glutamatergic synapse (part of hippocampal formation)) [PMID 21670302]

Gene products: Wnt7a